Relations of Homo sapiens OR1D2 in Comparative Toxicogenomics Database, through Pathway Commons
Pathway Commons computed the links between genes from records about chemicals. Many just mean that two genes share a chemical or a treatment in the cited papers.

OR1D2 changes the state of ALG2 [PMID 18997320, 21454470]; ALOX5 [PMID 7577949, 21454470]; ALPP [PMID 16815919, 21454470]; ANXA5 [PMID 11578147, 16076491, 21454470]; AOC1 [PMID 12072962, 21454470]; BID [PMID 19284563, 21454470]; CALM1 [PMID 15381065, 15628869, 21454470]; CAPN1 [PMID 21454470, 31398423]; CASR [PMID 21454470]; CDK5R1 [PMID 18242949, 21454470]; CP [PMID 17242517, 21454470]; F8 [PMID 11513607, 21454470]; GABBR1 [PMID 15627515, 21454470]; GABBR2 [PMID 15627515, 21454470]; GAST [PMID 9277405, 21454470]; IL1B [PMID 21320518, 21454470]; IL2 [PMID 21320518, 21454470]; ITGB1BP2 [PMID 21454470, 23184943]; ITIH1 [PMID 16768462, 21454470]; ITIH2 [PMID 16768462, 21454470]; MARCO [PMID 18836211, 21454470]; MGP [PMID 18369157, 21454470]; MMP2 [PMID 21454470, 22314268]; MMP9 [PMID 21454470, 22314268]; OCLN [PMID 11054866, 21454470].
OR1D2 changes the state of PCDH19 [PMID 18469813, 21454470]; PRL [PMID 6197504, 21454470]; PRLR [PMID 6197504, 21454470]; PTK2 [PMID 10640419, 11054866, 21454470, 29803841]; RYR1 [PMID 15381065, 15628869, 21454470]; S100A13 [PMID 16766622, 21454470]; S100A2 [PMID 17239974, 21454470]; S100A8 [PMID 17050004, 21454470]; S100A9 [PMID 17050004, 21454470]; SOD1 [PMID 21454470]; SUGT1 [PMID 21454470, 23184943]; TJP1 [PMID 11054866, 21454470]; TNFAIP6 [PMID 16768462, 21454470]; TNNC1 [PMID 18212018, 21454470]; UMOD [PMID 21454470, 35263610]; WNT5A [PMID 21454470, 24658506].
OR1D2 controls production of Ca ++ [PMID 21454470].
OR1D2 is affected by Resveratrol [PMID 23557933]; Zinc deficiency [PMID 19071009]; aflatoxin B1 [PMID 27153756]; cadmium dichloride [PMID 21457566]; crocidolite asbestos [PMID 17331233]; undecanal [PMID 21454470]; valproic acid [PMID 29154799].